A KEGG ortholog group

Name of this ortholog: small nucleolar RNA SNR78
KEGG ortholog K26464
Symbol: SNR78

## Genes in model organisms
Saccharomyces cerevisiae (budding yeast): SNR78
